Possible Homo sapiens genes, matched automatically to the figure's text: MATN1, DECR1, CUX1, NPPA, SLC25A1

Caption: Representative metabolic pathway maps of significantly altered metabolites. Boxes with dashed lines represent the identified metabolites. Important metabolites related to (A) “Alanine, aspartate and glutamate metabolism” and “Urea cycle”; (B) “Anaerobic glycolysis”; (C) “Pyrimidine biosynthesis”; and (D) “Glutathione metabolism”.
Paper: Comprehending Cardiac Dysfunction by Oxidative Stress: Untargeted Metabolomics of In Vitro Samples. Alan Gonçalves Amaral, et al. Front Chem. 2022;10:836478. PMC9023746, F4
Pathway figure: Comprehending Cardiac Dysfunction by Oxidative Stress: Untargeted Metabolomics of In Vitro Samples
